Pathway figure: Temozolomide function and activated DNA repair pathway
Paper: Complex DNA repair pathways as possible therapeutic targets to overcome temozolomide resistance in glioblastoma. Koji Yoshimoto, et al. Front Oncol. 2012;2:186. PMC3514620, F1
Candidate Homo sapiens genes, from OCR of the figure and alias matching: MGMT, SSB

Caption: Temozolomide function and activated DNA repair pathway. Temozolomide (TMZ) is chemically converted to MTIC (5-3-(methyltriazen-1-yl) imidazole-4-carboximide) at physiologic pH and degrades to a methyldiazonium cation, which transfers a methyl group to DNA. The most common site of methylation is N7-MeG (60–80%) followed by N3-MeA (10–20%) and O6-MeG (5–10%). When active MGMT is present, O6-MeG is repaired without cytotoxicity. When MGMT is inactivated or does not have the potential to completely repair O6-MeG, unrepaired O6-MeG is continuously repaired by the futile cycle of MMR, which ultimately induces cell death by provoking double-strand breaks (DSB). When MMR does not function properly, genomic instability is amplified. N7-MeG and N3-MeA is repaired by BER. If not repaired, alkylated bases cause a replication stall and collapse of the replication fork, generating single-strand breaks (SSBs), which ultimately induce DSB. It is possible that SSB and DSB repair pathways are activated and diminish the cytotoxic effects of TMZ.
